HHIP (hedgehog interacting protein)
Signalling relations curated in SPIKE. Organism: Homo sapiens.

- Interacts with: MAP3K3 [PMID 14743216]; TNFRSF14 (IP) [PMID 17353931]; GABARAPL2 (IP) [PMID 17353931]; OLFM2 (Y2H) [PMID 16169070]; CD101 (Y2H) [PMID 16169070]; IKBKE (IP) [PMID 17353931]; PINX1 (IP) [PMID 17353931]; PRKAB1 (IP) [PMID 17353931]; FBXO2 [PMID 16682404]; TRAF6 (IP) [PMID 17353931]; NME2 (IP) [PMID 17353931]